Curated chemical-gene interactions, Comparative Toxicogenomics Database (part 3 of 6)
Organism: Danio rerio

- [the compound results in increased abundance of Particulate Matter] which results in increased expression of FABP1B.1 mRNA (PMID 36371460)
- [the compound results in increased abundance of Particulate Matter] which results in decreased expression of FABP4B protein (PMID 34057650)
- [the compound results in increased abundance of Particulate Matter] which results in decreased expression of FABP7A protein (PMID 34057650)
- [the compound results in increased abundance of Particulate Matter] which results in increased expression of FABP7A mRNA (PMID 36371460)
- [the compound results in increased abundance of Particulate Matter] which results in decreased expression of FABP7B mRNA (PMID 36371460)
- [the compound results in increased abundance of Particulate Matter] which results in increased expression of FAM169AA mRNA (PMID 34057650)
- [the compound results in increased abundance of Particulate Matter] which results in decreased expression of FAM177A1 protein (PMID 34057650)
- [the compound results in increased abundance of Particulate Matter] which results in increased expression of FAM210A mRNA (PMID 34057650)
- [the compound results in increased abundance of Particulate Matter] which results in decreased expression of FAM92A protein (PMID 34057650)
- [the compound results in increased abundance of Particulate Matter] which results in decreased expression of FAUA mRNA (PMID 36371460)
- [the compound results in increased abundance of Particulate Matter] which results in increased expression of FAUB mRNA (PMID 34057650)
- [the compound results in increased abundance of Particulate Matter] which results in decreased expression of FBLN2 protein (PMID 34057650)
- [the compound results in increased abundance of Particulate Matter] which results in increased expression of FBP2 mRNA (PMID 34057650)
- [the compound results in increased abundance of Particulate Matter] which results in increased expression of FBXO2 mRNA (PMID 34057650)
- [the compound results in increased abundance of Particulate Matter] which results in increased expression of FECH mRNA (PMID 34057650)
- [the compound results in increased abundance of Particulate Matter] which results in decreased expression of FETUB mRNA (PMID 36371460)
- [the compound results in increased abundance of Particulate Matter] which results in decreased expression of FETUB protein (PMID 34057650)
- [the compound results in increased abundance of Particulate Matter] which results in increased expression of FGF11A mRNA (PMID 34057650)
- [the compound results in increased abundance of Particulate Matter] which results in increased expression of FGF3 mRNA (PMID 34057650)
- [the compound results in increased abundance of Particulate Matter] which results in decreased expression of FGFBP2B protein (PMID 34057650)
- [the compound results in increased abundance of Particulate Matter] which results in increased expression of FKBP5 mRNA (PMID 34057650)
- [the compound results in increased abundance of Particulate Matter] which results in decreased expression of FMODB protein (PMID 34057650)
- [the compound results in increased abundance of Particulate Matter] which results in decreased expression of FN1A protein (PMID 34057650)
- [the compound results in increased abundance of Particulate Matter] which results in decreased expression of FOSAB mRNA (PMID 34057650)
- [the compound results in increased abundance of Particulate Matter] which results in decreased expression of FOSB mRNA (PMID 34057650)
- [the compound results in increased abundance of Particulate Matter] which results in decreased expression of FOSL1A mRNA (PMID 34057650)
- [the compound results in increased abundance of Particulate Matter] which results in increased expression of FOXG1D mRNA (PMID 34057650)
- [the compound results in increased abundance of Particulate Matter] which results in increased expression of FOXJ1A mRNA (PMID 36371460)
- [the compound results in increased abundance of Particulate Matter] which results in decreased expression of FOXK2A protein (PMID 34057650)
- [the compound results in increased abundance of Particulate Matter] which results in increased expression of FOXQ1A mRNA (PMID 34057650)
- [the compound results in increased abundance of Particulate Matter] which results in increased expression of FOXQ1B mRNA (PMID 34057650)
- [the compound results in increased abundance of Particulate Matter] which results in decreased expression of FSCN2A protein (PMID 34057650)
- [the compound results in increased abundance of Particulate Matter] which results in decreased expression of FSCN2B protein (PMID 34057650)
- [the compound results in increased abundance of Particulate Matter] which results in increased expression of FSTL3 mRNA (PMID 34057650)
- [the compound results in increased abundance of Particulate Matter] which results in increased expression of FTH1A mRNA (PMID 36371460)
- [the compound results in increased abundance of Particulate Matter] which results in decreased expression of FTHL28 mRNA (PMID 36371460)
- [the compound results in increased abundance of Particulate Matter] which results in increased expression of FTHL28 mRNA (PMID 34057650)
- [the compound results in increased abundance of Particulate Matter] which results in increased expression of FTHL31 mRNA (PMID 34057650)
- [the compound results in increased abundance of Particulate Matter] which results in increased expression of FTR86 mRNA (PMID 34057650)
- [the compound results in increased abundance of Particulate Matter] which results in decreased expression of FTSJ1 protein (PMID 34057650)
- [the compound results in increased abundance of Particulate Matter] which results in decreased expression of FUBP3 protein (PMID 34057650)
- [the compound results in increased abundance of Particulate Matter] which results in increased expression of G0S2 mRNA (PMID 36371460)
- [the compound results in increased abundance of Particulate Matter] which results in decreased expression of GABPB2B protein (PMID 34057650)
- [the compound results in increased abundance of Particulate Matter] which results in decreased expression of GARNL3 protein (PMID 34057650)
- [the compound results in increased abundance of Particulate Matter] which results in increased expression of GBP mRNA (PMID 34057650)
- [the compound results in increased abundance of Particulate Matter] which results in decreased expression of GC mRNA (PMID 36371460)
- [the compound results in increased abundance of Particulate Matter] which results in decreased expression of GC protein (PMID 34057650)
- [the compound results in increased abundance of Particulate Matter] which results in increased expression of GCH2 protein (PMID 34057650)
- [the compound results in increased abundance of Particulate Matter] which results in decreased expression of GDI1 protein (PMID 34057650)
- [the compound results in increased abundance of Particulate Matter] which results in decreased expression of GGA3A protein (PMID 34057650)
- [the compound results in increased abundance of Particulate Matter] which results in decreased expression of GH1 protein (PMID 34057650)
- [the compound results in increased abundance of Particulate Matter] which results in increased expression of GH1 mRNA (PMID 36371460)
- [the compound results in increased abundance of Particulate Matter] which results in increased expression of GHDC mRNA (PMID 34057650)
- [the compound results in increased abundance of Particulate Matter] which results in increased expression of GHRH mRNA (PMID 34057650)
- [the compound results in increased abundance of Particulate Matter] which results in decreased expression of GJA3 mRNA (PMID 34057650)
- [the compound results in increased abundance of Particulate Matter] which results in decreased expression of GJA8B mRNA (PMID 34057650)
- [the compound results in increased abundance of Particulate Matter] which results in decreased expression of GJA9A mRNA (PMID 34057650)
- [the compound results in increased abundance of Particulate Matter] which results in increased expression of GJC4A.2 mRNA (PMID 34057650)
- [the compound results in increased abundance of Particulate Matter] which results in increased expression of GLDC protein (PMID 34057650)
- [the compound results in increased abundance of Particulate Matter] which results in decreased expression of GLRA4B mRNA (PMID 34057650)
- [the compound results in increased abundance of Particulate Matter] which results in decreased expression of GMEB1 protein (PMID 34057650)
- [the compound results in increased abundance of Particulate Matter] which results in decreased expression of GNAT1 mRNA (PMID 34057650)
- [the compound results in increased abundance of Particulate Matter] which results in decreased expression of GNAT1 protein (PMID 34057650)
- [the compound results in increased abundance of Particulate Matter] which results in decreased expression of GNAT2 protein (PMID 34057650)
- [the compound results in increased abundance of Particulate Matter] which results in decreased expression of GNB3B protein (PMID 34057650)
- [the compound results in increased abundance of Particulate Matter] which results in decreased expression of GNB5A protein (PMID 34057650)
- [the compound results in increased abundance of Particulate Matter] which results in decreased expression of GNB5B protein (PMID 34057650)
- [the compound results in increased abundance of Particulate Matter] which results in increased expression of GNE protein (PMID 34057650)
- [the compound results in increased abundance of Particulate Matter] which results in increased expression of GNG13A mRNA (PMID 34057650)
- [the compound results in increased abundance of Particulate Matter] which results in decreased expression of GNGT1 mRNA (PMID 34057650)
- [the compound results in increased abundance of Particulate Matter] which results in decreased expression of GNGT1 protein (PMID 34057650)
- [the compound results in increased abundance of Particulate Matter] which results in decreased expression of GNGT2A mRNA (PMID 34057650)
- [the compound results in increased abundance of Particulate Matter] which results in decreased expression of GOLPH3A protein (PMID 34057650)
- [the compound results in increased abundance of Particulate Matter] which results in decreased expression of GPD1B mRNA (PMID 36371460)
- [the compound results in increased abundance of Particulate Matter] which results in decreased expression of GPHNB protein (PMID 34057650)
- [the compound results in increased abundance of Particulate Matter] which results in increased expression of GPR34L protein (PMID 34057650)
- [the compound results in increased abundance of Particulate Matter] which results in decreased expression of GRK1A mRNA (PMID 34057650)
- [the compound results in increased abundance of Particulate Matter] which results in decreased expression of GRK1B protein (PMID 34057650)
- [the compound results in increased abundance of Particulate Matter] which results in decreased expression of GRK7A protein (PMID 34057650)
- [the compound results in increased abundance of Particulate Matter] which results in decreased expression of GRM6B mRNA (PMID 34057650)
- [the compound results in increased abundance of Particulate Matter] which results in decreased expression of GRNA mRNA (PMID 34057650)
- [the compound results in increased abundance of Particulate Matter] which results in increased expression of GRNA.2 mRNA (PMID 36371460)
- [the compound results in increased abundance of Particulate Matter] which results in increased expression of GSR mRNA (PMID 34057650)
- [the compound results in increased abundance of Particulate Matter] which results in increased expression of GSR protein (PMID 34057650)
- [the compound results in increased abundance of Particulate Matter] which results in increased expression of GSTA.2 protein (PMID 34057650)
- [the compound results in increased abundance of Particulate Matter] which results in increased expression of GSTO2 mRNA (PMID 34057650, 36371460)
- [the compound results in increased abundance of Particulate Matter] which results in increased expression of GSTP1 mRNA (PMID 34057650)
- [the compound results in increased abundance of Particulate Matter] which results in increased expression of GSTP1 protein (PMID 34057650)
- [the compound results in increased abundance of Particulate Matter] which results in increased expression of GSTP2 mRNA (PMID 34057650)
- [the compound results in increased abundance of Particulate Matter] which results in decreased expression of GSTR protein (PMID 34057650)
- [the compound results in increased abundance of Particulate Matter] which results in increased expression of GSTT1B mRNA (PMID 34057650)
- [the compound results in increased abundance of Particulate Matter] which results in increased expression of GSTT2 mRNA (PMID 34057650)
- [the compound results in increased abundance of Particulate Matter] which results in decreased expression of GUCA1AB.1 mRNA (PMID 34057650)
- [the compound results in increased abundance of Particulate Matter] which results in decreased expression of GUCA1B mRNA (PMID 34057650)
- [the compound results in increased abundance of Particulate Matter] which results in increased expression of GUCA1C mRNA (PMID 34057650)
- [the compound results in increased abundance of Particulate Matter] which results in increased expression of GUCA1D mRNA (PMID 34057650)
- [the compound results in increased abundance of Particulate Matter] which results in decreased expression of GUCY2F mRNA (PMID 34057650)
- [the compound results in increased abundance of Particulate Matter] which results in decreased expression of GUK1B protein (PMID 34057650)
- [the compound results in increased abundance of Particulate Matter] which results in increased expression of GYG1B mRNA (PMID 34057650)
- [the compound results in increased abundance of Particulate Matter] which results in increased expression of HAO1 protein (PMID 34057650)
- [the compound results in increased abundance of Particulate Matter] which results in decreased expression of HAPLN1A protein (PMID 34057650)
- [the compound results in increased abundance of Particulate Matter] which results in decreased expression of HAPLN1B protein (PMID 34057650)
- [the compound results in increased abundance of Particulate Matter] which results in decreased expression of HAS2 mRNA (PMID 34057650)
- [the compound results in increased abundance of Particulate Matter] which results in decreased expression of HAVCR1 mRNA (PMID 34057650)
- [the compound results in increased abundance of Particulate Matter] which results in decreased expression of HBAE1.1 mRNA (PMID 34057650)
- [the compound results in increased abundance of Particulate Matter] which results in decreased expression of HBAE1.1 protein (PMID 34057650)
- [the compound results in increased abundance of Particulate Matter] which results in decreased expression of HBAE3 protein (PMID 34057650)
- [the compound results in increased abundance of Particulate Matter] which results in increased expression of HBAE3 mRNA (PMID 36371460)
- [the compound results in increased abundance of Particulate Matter] which results in increased expression of HBBE1.1 mRNA (PMID 36371460)
- [the compound results in increased abundance of Particulate Matter] which results in decreased expression of HBBE1.3 protein (PMID 34057650)
- [the compound results in increased abundance of Particulate Matter] which results in increased expression of HBBE1.3 mRNA (PMID 36371460)
- [the compound results in increased abundance of Particulate Matter] which results in decreased expression of HBBE2 protein (PMID 34057650)
- [the compound results in increased abundance of Particulate Matter] which results in increased expression of HBBE2 mRNA (PMID 36371460)
- [the compound results in increased abundance of Particulate Matter] which results in decreased expression of HDDC2 protein (PMID 34057650)
- [the compound results in increased abundance of Particulate Matter] which results in decreased expression of HDR mRNA (PMID 34057650)
- [the compound results in increased abundance of Particulate Matter] which results in increased expression of HEBP2 mRNA (PMID 34057650)
- [the compound results in increased abundance of Particulate Matter] which results in increased expression of HER4.1 mRNA (PMID 36371460)
- [the compound results in increased abundance of Particulate Matter] which results in increased expression of HIGD1A mRNA (PMID 34057650)
- [the compound results in increased abundance of Particulate Matter] which results in decreased expression of HIST1H2A11 mRNA (PMID 34057650)
- [the compound results in increased abundance of Particulate Matter] which results in decreased expression of HIST1H2A4 mRNA (PMID 34057650)
- [the compound results in increased abundance of Particulate Matter] which results in increased expression of HISTH1L1 mRNA (PMID 36371460)
- [the compound results in increased abundance of Particulate Matter] which results in increased expression of HK2 mRNA (PMID 34057650)
- [the compound results in increased abundance of Particulate Matter] which results in increased expression of HMGB2A mRNA (PMID 36371460)
- [the compound results in increased abundance of Particulate Matter] which results in decreased expression of HMGB3A mRNA (PMID 36371460)
- [the compound results in increased abundance of Particulate Matter] which results in increased expression of HMOX1A protein (PMID 34057650)
- [the compound results in increased abundance of Particulate Matter] which results in decreased expression of HNRNPA1B protein (PMID 34057650)
- [the compound results in increased abundance of Particulate Matter] which results in increased expression of HNRNPD protein (PMID 34057650)
- [the compound results in increased abundance of Particulate Matter] which results in decreased expression of HNRNPL2 protein (PMID 34057650)
- [the compound results in increased abundance of Particulate Matter] which results in increased expression of HPDB mRNA (PMID 34057650)
- [the compound results in increased abundance of Particulate Matter] which results in increased expression of HPGD mRNA (PMID 36371460)
- [the compound results in increased abundance of Particulate Matter] which results in increased expression of HSD17B12A mRNA (PMID 34057650)
- [the compound results in increased abundance of Particulate Matter] which results in increased expression of HSF2 mRNA (PMID 34057650)
- [the compound results in increased abundance of Particulate Matter] which results in decreased expression of HSF4 mRNA (PMID 34057650)
- [the compound results in increased abundance of Particulate Matter] which results in increased expression of HSP70L mRNA (PMID 34057650)
- [the compound results in increased abundance of Particulate Matter] which results in decreased expression of HSP90AA1.2 mRNA (PMID 36371460)
- [the compound results in increased abundance of Particulate Matter] which results in decreased expression of HSPA4L protein (PMID 34057650)
- [the compound results in increased abundance of Particulate Matter] which results in increased expression of HSPB11 mRNA (PMID 34057650)
- [the compound results in increased abundance of Particulate Matter] which results in increased expression of HSPB15 mRNA (PMID 34057650)
- [the compound results in increased abundance of Particulate Matter] which results in decreased expression of HTATSF1 protein (PMID 34057650)
- [the compound results in increased abundance of Particulate Matter] which affects the expression of ICN mRNA (PMID 36371460)
- [the compound results in increased abundance of Particulate Matter] which results in decreased expression of ICN2 protein (PMID 34057650)
- [the compound results in increased abundance of Particulate Matter] which results in decreased expression of IER2 mRNA (PMID 34057650)
- [the compound results in increased abundance of Particulate Matter] which results in increased expression of IFI30A mRNA (PMID 36371460)
- [the compound results in increased abundance of Particulate Matter] which results in increased expression of IFITM1 mRNA (PMID 34057650)
- [the compound results in increased abundance of Particulate Matter] which results in increased expression of IGFBP1A mRNA (PMID 36371460)
- [the compound results in increased abundance of Particulate Matter] which results in increased expression of IL13 mRNA (PMID 36371460)
- [the compound results in increased abundance of Particulate Matter] which results in increased expression of IL17A/F2 mRNA (PMID 36371460)
- [the compound results in increased abundance of Particulate Matter] which results in increased expression of IL20RA mRNA (PMID 34057650)
- [the compound results in increased abundance of Particulate Matter] which results in increased expression of IMP4 mRNA (PMID 34057650)
- [the compound results in increased abundance of Particulate Matter] which results in decreased expression of IMPA1 protein (PMID 34057650)
- [the compound results in increased abundance of Particulate Matter] which results in decreased expression of IMPA2 protein (PMID 34057650)
- [the compound results in increased abundance of Particulate Matter] which results in increased expression of IMPACT mRNA (PMID 34057650)
- [the compound results in increased abundance of Particulate Matter] which results in decreased expression of IMPDH1A protein (PMID 34057650)
- [the compound results in increased abundance of Particulate Matter] which results in decreased expression of INAA protein (PMID 34057650)
- [the compound results in increased abundance of Particulate Matter] which results in decreased expression of INIP protein (PMID 34057650)
- [the compound results in increased abundance of Particulate Matter] which results in decreased expression of INPP5KA protein (PMID 34057650)
- [the compound results in increased abundance of Particulate Matter] which results in decreased expression of INTS14 protein (PMID 34057650)
- [the compound results in increased abundance of Particulate Matter] which results in decreased expression of IRG1L mRNA (PMID 34057650)
- [the compound results in increased abundance of Particulate Matter] which results in decreased expression of ISLR2 protein (PMID 34057650)
- [the compound results in increased abundance of Particulate Matter] which results in decreased expression of ITIH3A mRNA (PMID 34057650)
- [the compound results in increased abundance of Particulate Matter] which results in decreased expression of ITPK1B protein (PMID 34057650)
- [the compound results in increased abundance of Particulate Matter] which results in decreased expression of IWS1 protein (PMID 34057650)
- [the compound results in increased abundance of Particulate Matter] which results in decreased expression of JDP2B mRNA (PMID 34057650)
- [the compound results in increased abundance of Particulate Matter] which results in decreased expression of JUNBB mRNA (PMID 34057650)
- [the compound results in increased abundance of Particulate Matter] which results in decreased expression of KANK4 protein (PMID 34057650)
- [the compound results in increased abundance of Particulate Matter] which results in increased expression of KCNF1A mRNA (PMID 34057650)
- [the compound results in increased abundance of Particulate Matter] which results in decreased expression of KCNH2A mRNA (PMID 34057650)
- [the compound results in increased abundance of Particulate Matter] which results in increased expression of KCNJ11L mRNA (PMID 34057650)
- [the compound results in increased abundance of Particulate Matter] which results in decreased expression of KCNK13B mRNA (PMID 34057650)
- [the compound results in increased abundance of Particulate Matter] which results in increased expression of KEAP1A mRNA (PMID 34057650)
- [the compound results in increased abundance of Particulate Matter] which results in decreased expression of KHDC4 protein (PMID 34057650)
- [the compound results in increased abundance of Particulate Matter] which results in decreased expression of KHSRP protein (PMID 34057650)
- [the compound results in increased abundance of Particulate Matter] which results in decreased expression of KIF2C mRNA (PMID 34057650)
- [the compound results in increased abundance of Particulate Matter] which results in decreased expression of KLF11A mRNA (PMID 34057650)
- [the compound results in increased abundance of Particulate Matter] which results in decreased expression of KRT1-19D protein (PMID 34057650)
- [the compound results in increased abundance of Particulate Matter] which results in decreased expression of KRT1-19E protein (PMID 34057650)
- [the compound results in increased abundance of Particulate Matter] which results in increased expression of KRT1-19E mRNA (PMID 36371460)
- [the compound results in increased abundance of Particulate Matter] which results in decreased expression of KRT15 mRNA (PMID 34057650)
- [the compound results in increased abundance of Particulate Matter] which results in decreased expression of KRT15 protein (PMID 34057650)
- [the compound results in increased abundance of Particulate Matter] which results in decreased expression of KRT17 protein (PMID 34057650)
- [the compound results in increased abundance of Particulate Matter] which results in decreased expression of KRT4 protein (PMID 34057650)
- [the compound results in increased abundance of Particulate Matter] which results in increased expression of KRT5 mRNA (PMID 36371460)
- [the compound results in increased abundance of Particulate Matter] which results in decreased expression of KRT91 protein (PMID 34057650)
- [the compound results in increased abundance of Particulate Matter] which results in increased expression of KRT91 mRNA (PMID 36371460)
- [the compound results in increased abundance of Particulate Matter] which results in decreased expression of KRT94 protein (PMID 34057650)
- [the compound results in increased abundance of Particulate Matter] which results in increased expression of KRT95 mRNA (PMID 34057650)
- [the compound results in increased abundance of Particulate Matter] which results in increased expression of KRT97 mRNA (PMID 34057650)
- [the compound results in increased abundance of Particulate Matter] which results in increased expression of KRT98 mRNA (PMID 34057650)
- [the compound results in increased abundance of Particulate Matter] which results in increased expression of KRT99 mRNA (PMID 34057650)

Compound: Vehicle Emissions (MeSH D001335)
